Regulon: CggR regulon
Organism: Lactobacillus delbrueckii subsp. bulgaricus ATCC BAA-365
Source: RegPrecise 3
Regulator type: Transcription factor
Regulation mode: repressor
Size: 4 genes in 1 operons
Method: comparative genomics reconstruction; positions are relative to the first gene's start codon
Biological process: Glycolysis
Effector: Fructose-1,6-bisphosphate
Regulator family: SorC
Regulator locus tag: LBUL_0566
Regulog: CggR - Lactobacillaceae

Regulated operons:
- cggR-gap-pgk-tpiA. Site: TGAACACGGATTTATCCCTGCTCGAACTGCTTGTTCC at 1 (score 6.9). Genes: cggR (LBUL_0566): Transcriptional regulator of central glycolytic gene, SorC family; gap (LBUL_0567): NAD-dependent glyceraldehyde-3-phosphate dehydrogenase (EC 1.2.1.12); pgk (LBUL_0568): Phosphoglycerate kinase (EC 2.7.2.3); tpiA (LBUL_0569): Triosephosphate isomerase (EC 5.3.1.1).
